Reaction catalysed:
- N-(4-oxoglutaryl)-L-cysteinylglycine + H2O = L-cysteinylglycine + 2-oxoglutarate
Rhea reactions: N-(4-oxoglutaryl)-L-cysteinylglycine + H2O = L-cysteinylglycine + 2-oxoglutarate (RHEA:54532)

Swiss-Prot proteins (12 in 12 organisms):
- Arabidopsis thaliana (Mouse-ear cress): NLP2 (Q94JV5)
- Bos taurus (Bovine): NIT1 (Q32LH4)
- Dictyostelium discoideum (Social amoeba): nit1-1 (Q557J5)
- Escherichia coli (strain B / BL21-DE3): ybeM (A0A140NCB4)
- Escherichia coli O157:H7: ybeM (P58054)
- Homo sapiens (Human): NIT1 (Q86X76)
- Mus musculus (Mouse): Nit1 (Q8VDK1)
- Rattus norvegicus (Rat): Nit1 (Q7TQ94)
- Saccharomyces cerevisiae (strain ATCC 204508 / S288c) (Baker's yeast): NIT2 (P47016)
- Synechocystis sp. (strain ATCC 27184 / PCC 6803 / Kazusa): sll0601 (P55175)
- Synechocystis sp. (strain PCC 6803 / GT-S): nit1 (P0DP66)
- Yersinia enterocolitica: nit1 (P0DP68)

This is EC 3.5.1.128, deaminated glutathione amidase.
Other names: dGSH deaminase
Class: Hydrolases (EC 3.-.-.-) > Acting on carbon-nitrogen bonds, other than peptide bonds (EC 3.5.-.-) > In linear amides (EC 3.5.1.-)
Comments:
- The enzyme, present in animals, fungi and bacteria, is involved in clearing cells of the toxic compound deaminated glutathione, which can be produced as an unwanted side product by several transaminases.
